# AKT1 (AKT serine/threonine kinase 1)

Organism: Homo sapiens
Source: PhosphoSitePlus regulatory sites

Modified sites with a known effect (35):
- K8 ubiquitylation: MSDVAIVkEGWLHKR | domain PH | function: intracellular localization; phosphorylation; enzymatic activity, induced | note: promotes Akt membrane recruitment and phosphorylation, resulting in activation | PMID 19713527
- K14 ubiquitylation: VKEGWLHkRGEYIKT | domain PH | function: ubiquitination; intracellular localization; phosphorylation; enzymatic activity, induced | note: promotes Akt membrane recruitment and phosphorylation, resulting in activation; IL-15-stimulated phosphorylation as well as in ubiquitination with K63ub as an acceptor for polyubiquitin chain formation and AKT activation. | PMID 19713527; 31182807
- K14 monomethylation: VKEGWLHkRGEYIKT | domain PH | function: activity, induced; intracellular localization; phosphorylation | process: cell growth, induced | PMID 27626683
- K14 acetylation: VKEGWLHkRGEYIKT | function: ubiquitination; phosphorylation | PMID 29523594
- R15 methylation: KEGWLHKrGEYIKTW | function: molecular association, regulation; intracellular localization | process: carcinogenesis, inhibited; cell motility, inhibited | protein binding: Sin1 (induced); PDK1 (induced) | note: AKT1-Arg 15 methylation is necessary for its translocation to the plasma membrane;  PRMT5 KD blocks tumor cell metastasis | PMID 35803962
- K20 acetylation: HKRGEYIkTWRPRYF | domain PH | function: ubiquitination; enzymatic activity, inhibited; phosphorylation | process: signaling pathway regulation | note: activation of dynamin-related protein 1 (DRP1), metabolic reprogramming, glycolytic switching | PMID 28462918; 29523594; 34965411
- K64 ubiquitylation: VAQCQLMkTERPRPN | domain PH | function: phosphorylation | process: apoptosis, inhibited | note: enhaces Akt phosphorylation | PMID 28412322
- K64 trimethylation: VAQCQLMkTERPRPN | process: carcinogenesis, induced; signaling pathway regulation | note: EZH2  promotes HCC cell tumorigenesis and chemoresistance via the  miR-381/ SETDB1/AKT pathway | PMID 35184652
- K64 sumoylation: VAQCQLMkTERPRPN | function: phosphorylation; enzymatic activity, induced | process: neural plasticity; signaling pathway regulation | note: Sumoylation at K64 and K276 increases T308 phosphorylation upregulates kinase activity.activates ERK-Elk-1Arc/BDNF and mTOR-P70S6k-4E-BP1 signaling, hippocampal LTP regulation | PMID 34288124
- T72 phosphorylation: TERPRPNtFIIRCLQ | domain PH | function: enzymatic activity, induced | process: apoptosis, inhibited | note: doxorubicin-induced apoptosis | PMID 16549426
- T92 phosphorylation: ERTFHVEtPEEREEW | domain PH | function: protein stabilization; molecular association, regulation; protein conformation; phosphorylation | protein binding: PIN1 (induced) | note: sites can increase Akt activation slightly and maintain activation and stability | PMID 19448664
- S124 phosphorylation: EMDFRSGsPSDNSGA | function: enzymatic activity, induced | process: carcinogenesis, induced | PMID 36114575; 9690513
- S129 phosphorylation: SGSPSDNsGAEEMEV | function: molecular association, regulation; phosphorylation; enzymatic activity, induced | process: cell cycle regulation; carcinogenesis, induced; cell motility, induced; cell growth, induced; apoptosis, inhibited; transcription, induced; signaling pathway regulation | protein binding: palladin (induced) | PMID 15818404; 21159648; 21735093; 24769357; 36243702
- K140 trimethylation: EMEVSLAkPKHRVTM | function: enzymatic activity, induced | process: carcinogenesis, induced; cell motility, induced | protein binding: JMJD2B (induced); JMJD2A (induced); PDK1 (induced); TRAF6 (induced) | note: interaction of Akt1 with TRAF6, and subsequent Akt ubiquitination ;  promotes cell growth and glycolysis | PMID 30692625
- K142 trimethylation: EVSLAKPkHRVTMNE | function: enzymatic activity, induced | process: carcinogenesis, induced; cell motility, induced | protein binding: JMJD2B (induced); JMJD2A (induced); PDK1 (induced); TRAF6 (induced) | note: interaction of Akt1 with TRAF6, and subsequent Akt ubiquitination ;  promotes cell growth and glycolysis | PMID 30692625
- Y176 phosphorylation: EKATGRYyAMKILKK | domain Pkinase | function: intracellular localization; enzymatic activity, induced | process: cell cycle regulation; transcription, altered | note: membrane localization | PMID 20333297
- T211 phosphorylation: NSRHPFLtALKYSFQ | domain Pkinase | process: signaling pathway regulation | note: PI3K-Akt-eNOS signaling pathway | PMID 23768697
- K214 ubiquitylation: HPFLTALkYSFQTHD | domain Pkinase | function: protein degradation; molecular association, regulation | process: autophagy, induced | protein binding: GRP78 (induced) | note: HSPA5 arginylation, modulated by ATE1 | PMID 32164484
- S246 phosphorylation: LSRERVFsEDRARFY | domain Pkinase | function: enzymatic activity, induced | process: apoptosis, inhibited | note: doxorubicin-induced apoptosis | PMID 16549426
- K276 sumoylation: NVVYRDLkLENLMLD | domain Pkinase | function: sumoylation; protein stabilization; intracellular localization; phosphorylation; enzymatic activity, induced | process: neural plasticity; cell cycle regulation; carcinogenesis, induced; RNA splicing, induced; cell motility, induced; cell growth, induced; signaling pathway regulation | note: Sumoylation at K64 and K276 increases T308 phosphorylation upregulates kinase activity.activates ERK-Elk-1Arc/BDNF and mTOR-P70S6k-4E-BP1 signaling, hippocampal LTP regulation; increases global sumoylation | PMID 23884910; 24013425; 25867063; 34288124
- K284 ubiquitylation: LENLMLDkDGHIKIT | domain Pkinase | function: protein degradation; molecular association, regulation | process: autophagy, induced | protein binding: GRP78 (induced) | note: HSPA5 arginylation, modulated by ATE1 | PMID 32164484
- T291 phosphorylation: KDGHIKItDFGLCKE | domain Pkinase | process: signaling pathway regulation | note: PI3K-Akt-eNOS signaling pathway | PMID 23768697
- K301 sumoylation: GLCKEGIkDGATMKT | domain Pkinase | process: cell cycle regulation; RNA splicing, induced | PMID 24013425
- T305 O-GlcNAc: EGIKDGAtMKTFCGT | domain Pkinase | function: enzymatic activity, inhibited; phosphorylation | note: suppresses Akt phosphorylation at T308 by disrupting its interaction with PDK1 | PMID 22629392
- T308 phosphorylation: KDGATMKtFCGTPEY | domain Pkinase | function: receptor desensitization, induced; protein degradation; protein stabilization; molecular association, regulation; phosphorylation; enzymatic activity, induced; activity, induced; sumoylation; ubiquitination; methylation; intracellular localization; protein conformation | process: cell cycle regulation; apoptosis, altered; carcinogenesis, induced; apoptosis, induced; cell motility, induced; cell motility, inhibited; signaling pathway regulation; cell growth, induced; cell motility, altered; transcription, inhibited; cell growth, altered; cell differentiation, inhibited; carcinogenesis, inhibited; cell growth, inhibited; transcription, induced; transcription, altered; neural plasticity; DNA repair, induced; apoptosis, inhibited; autophagy, inhibited; cytoskeletal reorganization | protein binding: NPM1 (induced); TRIL (induced); ALDOB (induced); PDK1 (induced); HER2 (induced); PAK1 (induced); PPP2CA (induced); TGFBR3 (induced); MLLT11 (induced); TRAF6 (induced); PPIA (induced) | note: regulates the AKT/FOXO1/DCK signaling pathway | PMID 10400692; 10713677; 10926925; 10958682; 11006271; 11020382; 11319202; 11358816; 11389054; 11978735; 12138162; 12556562; 12609989; 12970779; 14623889; 14713298; 15065872; 15327518; 15504738; 16044149; 17928291; 18042541; 18678787; 18931307; 18931661; 19609947; 19996208; 20153512; 20303298; 20371716; 20643654; 21159648; 21329883; 21394080; 21577208; 21750219; 21775285; 21908616; 23142783; 23188060; 23901139; 24247527; 24297901; 24446434; 24482137; 24632852; 24634221; 25538243; 25867063; 26235620; 26411369; 28462918; 28676490; 29523594; 30413706; 32127645; 32493816; 32530390; 32944401; 33037285; 33275593; 33592378; 33723214; 33727226; 33730574; 33793628; 33874915; 33984593; 33993653; 34078530; 34080025; 34194551; 34209868; 34226680; 34273354; 34288124; 34301793; 34385319; 34418433; 34503444; 34551282; 34604061; 34611309; 34675073; 34675258; 34686341; 34909046; 34921839; 34925032; 34938598; 34948236; 34995286; 35061720; 35077510; 35214753; 35216969; 35253622; 35366279; 35413055; 35545051; 35577075; 35810308; 35835217; 35864174; 35918763; 35998013; 36106050; 36174454; 36178534; 36413544; 36640312; 36658650; 37078777; 37214894; 37430297; 37507012; 37781194; 37831732; 38141761; 38298330; 38321204; 38356720; 38385072; 8978681; 9228007; 9445477; 9690513
- T312 phosphorylation: TMKTFCGtPEYLAPE | domain Pkinase | function: enzymatic activity, inhibited | process: signaling pathway regulation | note: AKT-mTOR pathway | PMID 23142783
- T312 O-GlcNAc: TMKTFCGtPEYLAPE | domain Pkinase | function: enzymatic activity, inhibited; phosphorylation | note: suppresses Akt phosphorylation at T308 by disrupting its interaction with PDK1 | PMID 22629392
- Y315 phosphorylation: TFCGTPEyLAPEVLE | domain Pkinase | function: phosphorylation; enzymatic activity, induced | process: transcription, altered | PMID 15994200; 20606012; 38321204
- Y326 phosphorylation: EVLEDNDyGRAVDWW | domain Pkinase | function: enzymatic activity, induced | note: Brk induces Akt activation by phosphorylation on Y315,Y326. | PMID 20606012
- R391 dimethylation: LKKDPKQrLGGGSED | function: intracellular localization; enzymatic activity, induced | process: carcinogenesis, induced; cell growth, induced | note: AKT1 membrane translocation and subsequent activation by PDK1 and mTORC2;  PI3K signaling enhances AKT1-R391 dimethylation | PMID 34103528
- T450 phosphorylation: TAQMITItPPDQDDS | domain Pkinase_C | function: protein stabilization; molecular association, regulation; enzymatic activity, inhibited; phosphorylation; enzymatic activity, induced; activity, induced; ubiquitination; protein conformation | process: carcinogenesis, induced; cell motility, induced; apoptosis, induced; signaling pathway regulation; transcription, altered; cell differentiation, altered; translation, altered; cell growth, induced | protein binding: PIN1 (induced) | PMID 15065872; 16306447; 17446865; 19448664; 20186153; 21045808; 21577208; 33941854; 34385319; 35625759; 9690513
- S473 phosphorylation: RPHFPQFsYSASGTA | domain Pkinase_C | function: protein degradation; protein stabilization; molecular association, regulation; enzymatic activity, inhibited; phosphorylation; enzymatic activity, induced; activity, induced; sumoylation; ubiquitination; intracellular localization; protein conformation | process: cell cycle regulation; carcinogenesis, induced; apoptosis, altered; apoptosis, induced; cell motility, induced; cell motility, inhibited; signaling pathway regulation; cell differentiation, altered; cell growth, induced; cell motility, altered; autophagy, altered; DNA repair, inhibited; translation, induced; transcription, inhibited; cell growth, altered; cell differentiation, inhibited; carcinogenesis, inhibited; carcinogenesis, altered; cell growth, inhibited; transcription, induced; transcription, altered; autophagy, induced; cell differentiation, induced; apoptosis, inhibited; autophagy, inhibited; cytoskeletal reorganization; translation, inhibited | protein binding: NPM1 (induced); Sin1 (induced); TSC2 (induced); DOCK7 (induced); ALDOB (induced); PDK1 (induced); PAK1 (induced); PPP2CA (induced); ILK (induced); EZH2 (induced); RICTOR (induced); TGFBR3 (induced); PIK3R1 (induced); TRAF6 (induced) | PMID 10377409; 10400692; 10827191; 10926925; 10958682; 10973320; 11319202; 11358816; 11375271; 11389054; 11402048; 11577096; 11809760; 11978735; 12101233; 12149249; 12556562; 12642872; 12649200; 12686550; 12917346; 12970779; 14623889; 14713298; 14749127; 14990993; 15028555; 15065872; 15327518; 15459012; 15504738; 15546863; 15755769; 15781651; 15782140; 15808505; 16043647; 16044149; 16926151; 17386267; 17545609; 17586693; 18042541; 18209096; 18339839; 18678787; 18718903; 18931307; 18931661; 18957207; 19036927; 19148492; 19302919; 19574224; 19609947; 19765296; 19765303; 19797085; 19996208; 20008839; 20042122; 20085797; 20153512; 20228268; 20371716; 21057531; 21159648; 21177249; 21308747; 21329883; 21454539; 21530327; 21602434; 21743495; 21750219; 21775285; 21795477; 21908613; 21908616; 21980390; 22071574; 22080480; 22139837; 22580611; 23142783; 23188060; 23376850; 23644655; 23901139; 24247527; 24291646; 24297901; 24396487; 24446434; 24469056; 24479521; 24482137; 24486585; 24580743; 24632852; 24634221; 24670654; 25071014; 25100728; 25361894; 25745998; 25867063; 26411369; 26536663; 27197158; 28462918; 28676490; 29088759; 29523594; 30413706; 31182807; 31679687; 31933886; 31978707; 32005974; 32081857; 32085396; 32101748; 32127645; 32188912; 32235891; 32238574; 32493816; 32530390; 32581790; 32605996; 32728173; 32733649; 32922194; 32934772; 32948740; 33275593; 33407730; 33477794; 33574930; 33579227; 33592378; 33661942; 33664452; 33723214; 33727226; 33730574; 33741342; 33744230; 33753495; 33755959; 33767437; 33793628; 33835469; 33836561; 33845796; 33874915; 33890983; 33927349; 33941854; 33958720; 33984593; 33995548; 34021259; 34065746; 34073781; 34077419; 34078530; 34087103; 34132782; 34194551; 34208786; 34226680; 34237099; 34301793; 34326276; 34348155; 34380633; 34381564; 34383763; 34385295; 34385319; 34405859; 34418433; 34437633; 34465724; 34503444; 34523696; 34551282; 34588619; 34611309; 34639123; 34642304; 34675073; 34675258; 34686341; 34762647; 34780466; 34785213; 34785642; 34909046; 34921839; 34938598; 34948236; 34966427; 34973338; 34982576; 34995286; 35061720; 35070988; 35090553; 35126712; 35190555; 35201262; 35214753; 35250564; 35279705; 35347116; 35366279; 35367211; 35413055; 35545051; 35564180; 35577075; 35670054; 35773668; 35810308; 35835217; 35841593; 35864174; 35884549; 35907820; 35918763; 35962191; 35998013; 36053753; 36079767; 36139911; 36149602; 36174454; 36178534; 36216931; 36269753; 36314765; 36348350; 36357572; 36408842; 36413544; 36418288; 36471885; 36480552; 36509141; 36520954; 36525420; 36635496; 36640312; 36646789; 36652560; 36670097; 36711811; 36715448; 36724120; 36741386; 36787291; 36822326; 37056386; 37078777; 37083591; 37145144; 37324940; 37363966; 37430297; 37507012; 37582160; 37670785; 37749082; 37781194; 37831732; 37862796; 37993804; 38135881; 38141761; 38167009; 38291468; 38298330; 38321204; 38356720; 38378752; 38385072; 38509215; 8978681; 9445477; 9690513
- Y474 phosphorylation: PHFPQFSySASGTA_ | domain Pkinase_C | function: enzymatic activity, induced | PMID 12149249
- S477 phosphorylation: PQFSYSAsGTA____ | function: molecular association, regulation; phosphorylation; enzymatic activity, induced | process: cell cycle regulation; carcinogenesis, induced; cell growth, induced; apoptosis, inhibited | protein binding: Sin1 (induced) | note: primed for phosphorylation of S473 | PMID 24670654
- T479 phosphorylation: FSYSASGtA______ | function: molecular association, regulation; phosphorylation; enzymatic activity, induced | process: cell cycle regulation; carcinogenesis, induced; cell growth, induced; apoptosis, inhibited | protein binding: Sin1 (induced) | note: primed for phosphorylation of S473 | PMID 24670654

Protein type: EC 2.7.11.1; KINASE; Kinase, protein; Oncoprotein; Protein kinase, AGC; Protein kinase, Ser/Thr (non-receptor)
UniProt: P31749
